Glutathione biosynthesis in Brucella melitensis biotype 1 (strain ATCC 23456 / CCUG 17765 / NCTC 10094 / 16M)

Class: Sulfur metabolism

Sub-pathway: glutathione from L-cysteine and L-glutamate
Step 2 of 2: Glutathione synthetase, gene gshB (BMEI1996), UniProt Q8YE82, EC 6.3.2.3
  gamma-L-glutamyl-L-cysteine + glycine + ATP = glutathione + ADP + phosphate + H(+) [RHEA:13557]
  Cofactors: Mg(2+), Mn(2+)
  Evidence for the pathway: by sequence model
